RHEA:70663: 4-hydroxy-L-proline(in) + H(+)(in) = 4-hydroxy-L-proline(out) + H(+)(out)

Left side:
- 4-hydroxy-L-proline [4-hydroxy-L-proline zwitterion] (inside): CHEBI:58419; formula C5H9NO3, charge 0; SMILES O=C([O-])[C@@H]1CC(O)C[NH2+]1
- H(+) [hydron] (inside): CHEBI:15378; formula H, charge 1; SMILES [H+]
Right side:
- 4-hydroxy-L-proline [4-hydroxy-L-proline zwitterion] (outside): CHEBI:58419; formula C5H9NO3, charge 0; SMILES O=C([O-])[C@@H]1CC(O)C[NH2+]1
- H(+) [hydron] (outside): CHEBI:15378; formula H, charge 1; SMILES [H+]
Reaction SMILES (left to right): O=C([O-])[C@@H]1CC(O)C[NH2+]1.[H+]>>O=C([O-])[C@@H]1CC(O)C[NH2+]1.[H+]
Status: approved, transport across a membrane, chemically balanced.

Enzymes curated in Swiss-Prot (3 proteins, 3 organisms):
- Mus musculus (Mouse): Slc36a2, Proton-coupled amino acid transporter 2 (Q8BHK3; experimental; PMID:15291811)
- Rattus norvegicus (Rat): Slc36a2, Proton-coupled amino acid transporter 2 (Q8K415; experimental; PMID:15644866)
- Homo sapiens (Human): SLC36A2, Proton-coupled amino acid transporter 2 (Q495M3; by similarity)

Literature: PMID:15291811
